Target: PNMA8B
Organism: Homo sapiens
Identifier: Q9ULN7
Protein name: Paraneoplastic antigen-like protein 8B

Regulation collected from pathway and interaction resources:
AR (Androgen receptor) regulates transcription of PNMA8B [HTRIdb; PMID 20610535]

Intercellular roles and location: intracellular